Pathway figure: Metabolic pathways critical in driving antioxidant production in SCCs
Paper: Oxidative Stress and the Intersection of Oncogenic Signaling and Metabolism in Squamous Cell Carcinomas. Joshua H. Choe, et al. Cells. 2021 Mar;10(3):606. PMC8000417, Figure 1

Caption: Schematic overview of metabolic pathways critical in driving antioxidant production in SCCs. Enhanced glucose uptake fuels NADPH and GSH synthesis via the pentose phosphate pathway and de novo serine biosynthesis, respectively. Cysteine and glutamate are necessary to synthesize the GSH precursor γ-glutamylcysteine. SLC7A11 and SLC1A5 are functionally coupled to drive cystine import.
